D-glucose-6-phosphate:NADP+ 1-oxidoreductase
KEGG reaction R00835

Equation
D-Glucose 6-phosphate + NADP+ <=> D-Glucono-1,5-lactone 6-phosphate + NADPH + H+

Compounds
  NADPH (C00005, C21H30N7O17P3)
  NADP+ (C00006, C21H29N7O17P3)
  H+ (C00080, H)
  D-Glucose 6-phosphate (C00092, C6H13O9P)
  D-Glucono-1,5-lactone 6-phosphate (C01236, C6H11O9P)

Substrate-product pairs
  NADPH / NADP+ (RC00001)
  D-Glucose 6-phosphate / D-Glucono-1,5-lactone 6-phosphate (RC00066)

Enzymes
  glucose-6-phosphate dehydrogenase [NAD(P)+] (EC 1.1.1.363)
  glucose-6-phosphate dehydrogenase (NADP+) (EC 1.1.1.49)

Orthologs
  glucose-6-phosphate 1-dehydrogenase (G6PD, zwf, K00036): human G6PD; budding yeast ZWF1; Arabidopsis G6PD4, G6PD3, G6PD5, G6PD2, G6PD1, G6PD6; E. coli zwf

Cross-references
  RHEA: 15844
